Beta-2-glycoprotein 1 (gene APOH, UniProt Q01339, HMDBP12361); also called APC inhibitor, Activated protein C-binding protein, Apolipoprotein H, Beta-2-glycoprotein I, Apo-H, B2GPI, Beta(2)GPI

Organism: Mus musculus
Specific function: Binds to various kinds of negatively charged substances such as heparin, phospholipids, and dextran sulfate. May prevent activation of the intrinsic blood coagulation cascade by binding to phospholipids on the surface of damaged cells.
Domains: Sushi (PF00084), Sushi_2 (PF09014)

Pathways
Cholesterol metabolism (map04979)

Associated metabolites
Dextran

Gene Ontology
Biological process: negative regulation of myeloid cell apoptotic process; blood coagulation; triglyceride metabolic process; negative regulation of blood coagulation; plasminogen activation; negative regulation of endothelial cell migration; negative regulation of endothelial cell proliferation; blood coagulation, intrinsic pathway; negative regulation of fibrinolysis; negative regulation of respiratory burst; negative regulation of smooth muscle cell apoptotic process; regulation of blood coagulation; regulation of fibrinolysis; triglyceride transport; organ regeneration; negative regulation of angiogenesis; positive regulation of lipoprotein lipase activity; positive regulation of triglyceride catabolic process
Cellular component: extracellular space; cell surface; very-low-density lipoprotein particle; chylomicron; high-density lipoprotein particle; cytoplasm; plasma membrane
Molecular function: heparin binding; lipoprotein lipase activator activity; identical protein binding; lipid binding; phospholipid binding

References
PMID 15489334, PMID 21183079, PMID 1339387, PMID 7514402, PMID 16944957, PMID 17330941